MNXR174286: plant nuclease I

Reaction: 5-Phosphomononucleotides (MNXM488484) + 5-phosphooligonucleotides (MNXM488485) = a generic polynucleotide substrate (MNXM95609) + H2O (WATER)
Not balanced or not checked.
Compounds:
- 5-Phosphomononucleotides (MNXM488484; seedM:cpd22160), C5H6O9P2*2, charge -4, SMILES [*][C@@H]1[C@H](OP(=O)([O-])[O-])[C@@H](COP(=O)([O-])[O-])O[C@H]1[*]
- 5-phosphooligonucleotides (MNXM488485; seedM:cpd22168), C15H21O19P4*4, charge -5, SMILES [*]OP(=O)([O-])O[C@H]1C[C@H]([*])O[C@@H]1COP(=O)([O-])O[C@H]1C[C@H]([*])O[C@@H]1COP(=O)([O-])O[C@H]1C[C@H]([*])O[C@@H]1COP(=O)([O-])[O-]
- a generic polynucleotide substrate (MNXM95609; metacycM:Polynucleotide-Holder)
- H2O (WATER; mnx:WATER), H2O, charge 0, SMILES [H]O[H]
EC numbers: 3.1.30.1 (Aspergillus nuclease S1); 3.1.30.2 (Serratia marcescens nuclease)

The same reaction in each source database:
- ModelSEED rxn17857 (plant nuclease I; 3.1.30.2-RXN.c; Serratia marcescens nuclease; barley nuclease; endonuclease (Serratia marcescens); nucleate endonuclease): H2O + Polynucleotide-Holder = 5-Phosphomononucleotides + 5-phosphooligonucleotides
